tetrahydroxyxanthone biosynthesis (from benzoate) (MetaCyc pathway; reactions matched in BKMS-react)

- 2,3',4,6-tetrahydroxybenzophenone synthase (EC 2.3.1.151); 3,5-dihydroxybiphenyl synthase (EC 2.3.1.177); 2,4,6-trihydroxybenzophenone synthase (EC 2.3.1.220); chalcone synthase (EC 2.3.1.74) [Arabidopsis thaliana CHS; Bacillus subtilis subsp. subtilis str. 168 bcsA]: 3 malonyl-CoA + benzoyl-CoA = 4 CoA + 2,4,6-trihydroxybenzophenone + 3 CO2
   note: natural substrates
   ids: KEGG R02447; MetaCyc RXN-7481; SABIO-RK 2381; BRENDA BR50414
- medium-chain acyl-CoA ligase (EC 6.2.1.2) [Homo sapiens ACSM2A, ACSM2B, ACSF2, ACSL3, ACSL6, ACSM1, ACSM3, ACSM4, ACSM5, ACSM6; Mus musculus Acsf2, Acsl3, Acsl6, Acsm1, Acsm2, Acsm3, Acsm4, Acsm5; Arabidopsis thaliana AAE11, AAE7]; benzoate-CoA ligase (EC 6.2.1.25) [Homo sapiens ACSM2A, ACSM2B, ACSM1; Mus musculus Acsm1, Acsm2; Arabidopsis thaliana AAE20]; anthranilate-CoA ligase (EC 6.2.1.32); 4-chlorobenzoate-CoA ligase (EC 6.2.1.33): ATP + benzoate + CoA = AMP + diphosphate + benzoyl-CoA
   note: natural substrates
   ids: KEGG R01422; MetaCyc BENZOATE--COA-LIGASE-RXN; SABIO-RK 1609; BRENDA BR77
- no enzyme assigned: H+ + 2,4,6-trihydroxybenzophenone + dioxygen + NADPH = 2,3,4,6-tetrahydroxybenzophenone + NADP+ + H2O
   note: natural substrates
   ids: MetaCyc RXN-7482
- no enzyme assigned: 2,3,4,6-tetrahydroxybenzophenone + NADPH + dioxygen = 1,3,7-trihydroxyxanthone + NADP+ + H2O
   note: natural substrates
   ids: MetaCyc RXN-7483
- no enzyme assigned: H+ + 1,3,7-trihydroxyxanthone + NADPH + dioxygen = 1,3,6,7-tetrahydroxyxanthone + NADP+ + H2O
   note: natural substrates
   ids: MetaCyc RXN-7485
Gene names in square brackets are Swiss-Prot proteins with that EC number.